BioModels MODEL1006230060: Liu1999_PulsatileSecretion

Publication: PMID 7772725

This a model from the article:
A dynamical model for the pubsatile secretion of the hypothalamo-pituitary-adrenal axis.
Yi-wei Liu, Zhi-Hong Hu, Jian-Hua Peng and Bing-Zheng Liu Mathematical and Computer Modelling Volume 29, Issue 4, February 1999, Pages 103-110 10.1016/S0006-3495(61)86902-6 ,
Abstract:
We propose a dynamical model for the pulsatile secretion of the hypothalamo-pituitary-adrenal axis. This model takes into account both the binding of hormone with proteins in the plasma and tissues and mutual interactions of the hormones in the system. The deductions from this model are in good agreement with experiment results.
This model was taken from the CellML repository and automatically converted to SBML.
The original model was: CellMLdetails
The original CellML model was created by:
Catherine Lloyd
The University of Auckland


Rules and equations
- d(x1)/dt = a1 + (a2 + a3 * x1 + a4 * x1^2) / (1 + a5 * x1 + a6 * x1^2 + a7 * x3 + a8 * x3^2) - lambda_1 * x1
- d(x2)/dt = (a9 + a10 * x1 + a11 * x1^2) / (1 + a12 * x1 + a13 * x1^2 + a14 * x3 + a15 * x3^2) - lambda_2 * x2
- d(x3)/dt = a16 + (a17 * x1 + a18 * x1^2 + a19 * x2 + a20 * x2^2) / (1 + a21 * x1 + a22 * x1^2 + a23 * x2 + a24 * x2^2) + a25 * x4 + a26 * x5 - lambda_3_ * x3
- d(x4)/dt = a27 * x3 - lambda_4_ * x4
- d(x5)/dt = a28 * x3 - lambda_5_ * x5
- lambda_3_ = lambda_3 + a27 + a28
- lambda_4_ = lambda_4 + a25
- lambda_5_ = lambda_5 + a26

Parameters
x1 = 0.01067; x2 = 0.04665; x3 = 6.51; x4 = 60.61; x5 = 12.61; a1 = 1.7e-05; a2 = 0.0023; a3 = 0.6; a4 = 45; a5 = 36; a6 = 216; a7 = 0.28
a8 = 0.36; a9 = 0.0003; a10 = 0.18; a11 = 150; a12 = 18; a13 = 460; a14 = 0.46; a15 = 0.1; a16 = 0.04; a17 = 150; a18 = 3800; a19 = 57
a20 = 2600; a21 = 200; a22 = 9400; a23 = 10; a24 = 320; a25 = 0.04; a26 = 0.00097; a27 = 0.57; a28 = 0.0017; lambda_1 = 0.059; lambda_2 = 0.028; lambda_3 = 0.0986
lambda_4 = 0.024; lambda_5 = 3e-05